Cdk8: innate immunity interactions
Curated in InnateDB. Organism: Mus musculus.

Zfp322a interacts with Cdk8 (physical association; Cdk8 dna). chromatin immunoprecipitation array, embryonic stem cell line, PMID 24550733